Reaction: 1-18:1(9Z)-2-lysophosphatidylcholine (MNXM1091652) + (6Z,9Z,12Z,15Z)-octadecatetraenoate (MNXM5608) = Phosphatidylcholine(18:1(9Z)/18:4(6Z,9Z,12Z,15Z)) (MNXM1093769) + H2O (WATER)
Not balanced or not checked.
Compounds:
- 1-18:1(9Z)-2-lysophosphatidylcholine (MNXM1091652; biggM:1agpc181)
- (6Z,9Z,12Z,15Z)-octadecatetraenoate (MNXM5608; chebi:77222), C18H27O2, charge -1, SMILES CC/C=C\C/C=C\C/C=C\C/C=C\CCCCC(=O)[O-]
- Phosphatidylcholine(18:1(9Z)/18:4(6Z,9Z,12Z,15Z)) (MNXM1093769; biggM:pc1819Z184n3)
- H2O (WATER; mnx:WATER), H2O, charge 0, SMILES [H]O[H]

The same reaction in each source database:
- BiGG: H+ + Stearidonic acid C18:4, n-3 + 1-18:1(9Z)-2-lysophosphatidylcholine = H2O H2O + Phosphatidylcholine(18:1(9Z)/18:4(6Z,9Z,12Z,15Z))

Names: Phospholipase A2 (18:1(9Z)/18:4(6Z,9Z,12Z,15Z)) (phosphatidylcholine)

Source identifiers: BiGG PLA2PC_OLE_STA_c
MetaNetX MNXR160918
